A KEGG ortholog group

Name of this ortholog: alpha-1,6-rhamnosyltransferase
KEGG ortholog K12987
Symbol: migA
EC: 2.4.1.-

Genes in model organisms
  Pseudomonas aeruginosa PAO1: migA, PA1014
